KLHL35 (Homo sapiens): relations recorded in Comparative Toxicogenomics Database

KLHL35 is affected by 2,3,7,8-tetrachlorodibenzodioxine [PMID 21296121, 22574217]; Resveratrol [PMID 23557933]; all-trans-retinoic acid [PMID 23724009]; benzo[a]pyrene [PMID 27901495]; bisphenol A [PMID 31601247]; entinostat [PMID 27188386]; fulvestrant [PMID 31601247]; iron dichloride [PMID 35984750]; silicon dioxide [PMID 25895662]; sunitinib [PMID 31533062]; triclosan [PMID 30510588]; valproic acid [PMID 25979313]; vorinostat [PMID 27188386].